L-methionine biosynthesis via salvage pathway in Cereibacter sphaeroides (strain KD131 / KCTC 12085) (Rhodobacter sphaeroides)

Class: Amino-acid biosynthesis

Sub-pathway: L-methionine from S-methyl-5-thio-alpha-D-ribose 1-phosphate
Step 1 of 6: Methylthioribose-1-phosphate isomerase, gene mtnA (RSKD131_0702), UniProt B9KQ55, EC 5.3.1.23
  5-(methylsulfanyl)-alpha-D-ribose 1-phosphate = 5-(methylsulfanyl)-D-ribulose 1-phosphate [RHEA:19989]
  Function: Catalyzes the interconversion of methylthioribose-1-phosphate (MTR-1-P) into methylthioribulose-1-phosphate (MTRu-1-P).
  Evidence for the pathway: by sequence model
